Integrated oxidative stress network of mycotoxins: ROS overproduction coupled with Keap1-Nrf2 signaling suppression
Mycotoxin Contamination: Occurrence, Biotransformation, Pathogenic Mechanisms, and Strategies for Nutritional Intervention. Chenyu Yao, et al. Molecules. 2025 Oct;30(19). PMC12525999, F5

Integrated oxidative stress network of mycotoxins: ROS overproduction coupled with Keap1-Nrf2 signaling suppression. AFB1, OTA, and ZEN trigger ROS overproduction via mitochondrial ETC, ER, and NOX pathways. When ROS generation exceeds homeostatic thresholds, they disrupt redox balance, causing damage to biological macromolecules and mitochondrial function. Additionally, these mycotoxins suppress the activation of Keap1-Nrf2 signaling pathway and block the expression of downstream cytoprotective genes, ultimately impairing endogenous antioxidant detoxification pathways

Automatic matches of the figure's words to Homo sapiens gene names (unchecked): GCLC, GCLM, NQO1, CAT, CUL3, KEAP1
